Curated chemical-gene interactions, Comparative Toxicogenomics Database
Organism: Homo sapiens

The compound metabolite results in decreased activity of protein:
- KCNH2 (PMID 17785939)

The compound results in decreased activity of protein:
- KCNH2 (PMID 17785939)

Compound: mitemcinal (MeSH C103741)
